Drug: Nadolol (JP18/USP/INN)
KEGG drug D00432
Also called: Corgard (TN)

## Properties
* Formula: C17H27NO4
* Exact mass: 309.1940
* Mol weight: 309.40

## Efficacy
* Antiarrhythmic, Antihypertensive, Vasodilator, beta-Adrenergic receptor antagonist

## Diseases
* Angina Pectoris
* Hypertension

## Targets
* ADRB1
* ADRB2

## Pathways of the targets
* Calcium signaling pathway (hsa04020)
* cGMP-PKG signaling pathway (hsa04022)
* cAMP signaling pathway (hsa04024)
* Neuroactive ligand-receptor interaction (hsa04080)
* Adrenergic signaling in cardiomyocytes (hsa04261)

## Class
* Cardiovascular agent
* DG01466  Adrenergic receptor antagonist
* DG01464  beta-Adrenergic receptor antagonist (Beta blocker)
* DG01653  Antiarrhythmics
* DG01806  Class II antiarrhythmic agent
* DG03231  Antihypertensive

## Products
* NADOLOL (Alembic Pharmaceuticals Limited), NADOLOL (Alembic Pharmaceuticals), NADOLOL (American Health Packaging), NADOLOL (Amneal Pharmaceuticals NY LLC), NADOLOL (Aurobindo Pharma Limited), NADOLOL (Bayshore Pharmaceuticals LLC), NADOLOL (BluePoint Laboratories), NADOLOL (BluePoint Laboratories), NADOLOL (Bryant Ranch Prepack), NADOLOL (Bryant Ranch Prepack), NADOLOL (Bryant Ranch Prepack), NADOLOL (Bryant Ranch Prepack), NADOLOL (Bryant Ranch Prepack), NADOLOL (Cipla USA), NADOLOL (Coupler LLC), NADOLOL (Exelan Pharmaceuticals), NADOLOL (Golden State Medical Supply), NADOLOL (Major Pharmaceuticals), NADOLOL (Marlex Pharmaceuticals), NADOLOL (VGYAAN Pharmaceuticals LLC), NADOLOL (Zydus Lifesciences Limited), NADOLOL (Zydus Pharmaceuticals USA)

## Classification
* Anatomical Therapeutic Chemical (ATC) classification > C CARDIOVASCULAR SYSTEM > C07 BETA BLOCKING AGENTS > C07A BETA BLOCKING AGENTS > C07AA Beta blocking agents, non-selective > C07AA12 Nadolol
* USP drug classification > Cardiovascular Agents > Beta-adrenergic Blocking Agents > Non-Selective > Nadolol
* Therapeutic category of drugs in Japan > 2  Agents affecting individual organs > 21  Cardiovascular agents > 212  Antiarrhythmic agents > 2123  Beta blockers
* Therapeutic category of drugs in Japan > 2  Agents affecting individual organs > 21  Cardiovascular agents > 214  Antihypertensives > 2149  Others
* Drug groups > Cardiovascular agent > DG01466  Adrenergic receptor antagonist > DG01464  beta-Adrenergic receptor antagonist (Beta blocker)
* Drug groups > Cardiovascular agent > DG01653  Antiarrhythmics > DG01806  Class II antiarrhythmic agent
* Drug groups > Cardiovascular agent > DG03231  Antihypertensive
* Drug classes > Cardiovascular agent > DG03231  Antihypertensive
* Drug classes > Cardiovascular agent > DG01653  Antiarrhythmics
* Target-based classification of drugs > G Protein-coupled receptors > Rhodopsin family > Adrenaline > ADRB1
* Target-based classification of drugs > G Protein-coupled receptors > Rhodopsin family > Adrenaline > ADRB2
* Drugs listed in the Japanese Pharmacopoeia > Chemicals

## Comment
* Propranolol derivative
* Therapeutic category: 2123 2149
* ATC code: C07AA12
* Product: D00432<JP/US>

## Cross-references
* CAS: 42200-33-9
* PubChem: 7847498
* LigandBox: D00432
* NIKKAJI: J16.444E
